Pathway figure: Physiological role of TLR2/1 signaling in modulating reproductive competence and its strong potential for enhancing assisted reproductive technologies (ARTs)
Paper: Innate immune system for a crosstalk of sperm-egg-uterine epithelium towards fertility: Toll-like receptor 2 as a physiological sensor. Ihshan AKTHAR, et al. J Reprod Dev. 2026 Jun 18;72(3). PMC13286676, F2

Caption: The physiological role of TLR2/1 signaling in modulating reproductive competence and its strong potential for enhancing assisted reproductive technologies (ARTs). The Toll-like receptor 2/1 (TLR2/1) signaling pathway functions as a critical regulator across key phases of bovine reproduction, offering multiple approach targets for ARTs. 1. Enhancing uterine receptivity: Following artificial insemination (AI), sperm, semen extender (EX), and components within the seminal plasma (SP) interact with bovine endometrium via TLR2/1 to elicit a controlled, weak inflammatory response. This physiological reaction is essential for uterine clearance and prepares the endometrium for subsequent embryo implantation. 2. Improving gamete and embryo competence: In in vitro fertilization (IVF) models, sperm-TLR2 activation (achieved using a specific agonist like PAM3CSK4-PAM3) enhances the spermʼs functional capacity, leading to improved cleavage and blastocyst rates. 3. This outcome has been demonstrated in models such as Wagyu Japanese Black (JB) cattle, highlighting the increased IVP yield and offering substantial economic benefits for the commercial embryo transfer (ET) industry. 2. Furthermore, direct TLR2 stimulation in early embryos significantly increases blastocyst efficiency and developmental competence. Collectively, TLR2 modulation provides a mechanism to optimize both the maternal environment and the essential quality of the gametes and embryos for improved ART outcomes
